Ortholog: two component system, OmpR family, neurotoxin gene cluster response regulator
KEGG ortholog K29210

Pathways:
* Two-component system (map02020)
